Regulation of innate immune response enabled by cd248a and cd248b Drer
GO-CAM causal activity model. Organism: Danio rerio.
Gene products: cd248a, cd248b

Activities:
1. activity of cd248a [PMID 36119065]
   is causally upstream of or within regulation of innate immune response [PMID 36119065]
2. activity of cd248a [PMID 36119065]
   is causally upstream of or within response to lipopolysaccharide [PMID 36119065]
3. activity of cd248b [PMID 36119065]
   is causally upstream of or within regulation of innate immune response [PMID 36119065]
4. activity of cd248b [PMID 36119065]
   is causally upstream of or within response to lipopolysaccharide [PMID 36119065]